Drug: Fesoterodine (INN)
KEGG drug D07226

[Properties]
Formula: C26H37NO3
Exact mass: 411.2773
Mol weight: 411.58

[Efficacy]
Overactive bladder agent, Muscarinic acetylcholine receptor antagonist

[Targets]
CHRM3
CHRM2

[Pathways of the targets]
Calcium signaling pathway (hsa04020)
Neuroactive ligand-receptor interaction (hsa04080)
Cholinergic synapse (hsa04725)

[Metabolism]
Enzyme: CYP2D6, CYP3A4

[Class]
Neuropsychiatric agent
DG01491  Muscarinic cholinergic receptor antagonist
Metabolizing enzyme substrate
DG01644  CYP2D6 substrate
DG01633  CYP3A/CYP3A4 substrate
DG02913  CYP3A4 substrate

[Classification]
Anatomical Therapeutic Chemical (ATC) classification > G GENITO URINARY SYSTEM AND SEX HORMONES > G04 UROLOGICALS > G04B UROLOGICALS > G04BD Drugs for urinary frequency and incontinence > G04BD11 Fesoterodine
Drug groups > Neuropsychiatric agent > DG01491  Muscarinic cholinergic receptor antagonist > DG00483  Fesoterodine
Drug groups > Metabolizing enzyme substrate > DG01644  CYP2D6 substrate > DG00483  Fesoterodine
Drug groups > Metabolizing enzyme substrate > DG01633  CYP3A/CYP3A4 substrate > DG02913  CYP3A4 substrate > DG00483  Fesoterodine
Target-based classification of drugs > G Protein-coupled receptors > Rhodopsin family > Acetylcholine (muscarinic) > CHRM2
Target-based classification of drugs > G Protein-coupled receptors > Rhodopsin family > Acetylcholine (muscarinic) > CHRM3
Drug metabolizing enzymes and transporters [br08309.html] > Drug metabolizing enzymes

[Comment]
Treatment of overactive bladder
ATC code: G04BD11
Chemical structure group: DG00483
Product (DG00483): D08923<JP/US>

[Cross-references]
CAS: 286930-03-8
PubChem: 51091564
LigandBox: D07226
